A compound

Properties
- Formula: C22H25N3O3
- Exact mass: 379.1896
- Mol weight: 379.45

Reactions
- this compound + 2 [Reduced NADPH---hemoprotein reductase] + 2 Oxygen <=> 12alpha,13alpha-Dihydroxyfumitremorgin C + 2 [Oxidized NADPH---hemoprotein reductase] + 2 H2O (R10414, EC 1.14.14.119, 1.14.13.177)
- Tryprostatin A + [Reduced NADPH---hemoprotein reductase] + Oxygen <=> this compound + [Oxidized NADPH---hemoprotein reductase] + 2 H2O (R10416, EC 1.14.19.71, 1.14.21.10)

Pathways
- Staurosporine biosynthesis (map00404)
- Metabolic pathways (map01100)
- Biosynthesis of secondary metabolites (map01110)

Modules
- Fumitremorgin alkaloid biosynthesis, tryptophan + proline => fumitremorgin C/A (M00786)

Name of this compound: Fumitremorgin C
KEGG compound C20604
Also called: (5aS,12S,14aS)-9-Methoxy-12-(2-methylprop-1-en-1-yl)-1,2,3,5a,6,11,12,14a-octahydro-5H,14H-pyrrolo[1'',2'':4',5']pyrazino[1',2':1,6]pyrido[3,4-b]indole-5,14-dione

Cross-references
- PubChem: 172232332
